An enzyme

## Reaction
- acyl-CoA + NADP+ = 2,3-dehydroacyl-CoA + NADPH + H+

## Reactions in KEGG
- Palmitoyl-CoA + NADP+ <=> trans-Hexadec-2-enoyl-CoA + NADPH + H+ (R01278)
- Octanoyl-CoA + NADP+ <=> trans-Oct-2-enoyl-CoA + NADPH + H+ (R03776)
- Lauroyl-CoA + NADP+ <=> 2-trans-Dodecenoyl-CoA + NADPH + H+ (R03856)
- Tetradecanoyl-CoA + NADP+ <=> trans-Tetradec-2-enoyl-CoA + NADPH + H+ (R03989)
- Decanoyl-CoA + NADP+ <=> trans-Dec-2-enoyl-CoA + NADPH + H+ (R04753)
- trans-Hex-2-enoyl-CoA + NADPH + H+ <=> Hexanoyl-CoA + NADP+ (R06985)
- Acyl-CoA + NADP+ <=> 2,3-Dehydroacyl-CoA + NADPH + H+ (R00385)

## Substrates
- acyl-CoA; NADP+

## Products
- 2,3-dehydroacyl-CoA; NADPH; H+

## Pathways
- Fatty acid elongation (map00062)
- Metabolic pathways (map01100)

This enzyme is acyl-CoA dehydrogenase (NADP+).
EC 1.3.1.8
Class: Oxidoreductases > Acting on the CH-CH group of donors > With NAD+ or NADP+ as acceptor
Systematic name: acyl-CoA:NADP+ 2-oxidoreductase
Also called: 2-enoyl-CoA reductase; dehydrogenase, acyl coenzyme A (nicotinamide adenine dinucleotide phosphate); enoyl coenzyme A reductase; crotonyl coenzyme A reductase; crotonyl-CoA reductase; acyl-CoA dehydrogenase (NADP+)

## Comment
- The liver enzyme acts on enoyl-CoA derivatives of carbon chain length 4 to 16, with optimum activity on 2-hexenoyl-CoA. In Escherichia coli, cis-specific and trans-specific enzymes exist [EC 1.3.1.37 cis-2-enoyl-CoA reductase (NADPH) and EC 1.3.1.38 trans-2-enoyl-CoA reductase (NADPH)].

## History
- EC 1.3.1.8 created 1972, modified 1986

## References
- Dommes V et al. Purification by affinity chromatography of 2,4-dienoyl-CoA reductases from bovine liver and Escherichia coli. Eur J Biochem 125:335-41 (1982) PMID:6749495
- Seubert W et al. On the mechanism of malonyl-CoA-independent fatty acid synthesis. I. The mechanism of elongation of long-chain fatty acids by acetyl-CoA. Biochim Biophys Acta 164:498-517 (1968) PMID:4387390
